putative membrane protein
KEGG ortholog K08971

[Functional classification]
KEGG Orthology (KO) > Not Included in Pathway or Brite > Poorly characterized > General function prediction only

[Cross-references]
COG: COG1784
